Organism: Burkholderia mallei (strain NCTC 10229)

Sub-pathway: NH(3) and pyruvate from D-alanine
Step 1 of 1: D-amino acid dehydrogenase, gene dadA (BMA10229_A0927), UniProt A2S4P8, EC 1.4.99.-
  a D-alpha-amino acid + A + H2O = a 2-oxocarboxylate + AH2 + NH4(+) [RHEA:18125]
  Cofactors: FAD
  Function: Oxidative deamination of D-amino acids.

Pathway: D-alanine degradation (amino-acid degradation) in Burkholderia mallei (strain NCTC 10229).
